# DEAF1- complex

Organism: Homo sapiens
Source: CORUM
Cell line: HEK 293T/17 cells; CV1 cells
Purification: anti tag coimmunoprecipitation
Reference: PMID 22442688

Subunits (3):
- DEAF1 (DEAF1 transcription factor): Deformed epidermal autoregulatory factor 1 homolog
- XRCC5 (X-ray repair cross complementing 5): X-ray repair cross-complementing protein 5
- XRCC6 (X-ray repair cross complementing 6): X-ray repair cross-complementing protein 6

Functions: nucleus
